MKNK2: pathway-derived functional interactions
Reactome functional interaction network. Organism: Homo sapiens.

- MKNK2 is acted on by [catalysis] MAPK11, MAPK12, MAPK13, MAPK14, MAPK15, MAPK3, MAPK6, MAPK7.
- MKNK2 is acted on by [expression control] NFKB1.